Reaction catalysed:
- 3-D-glucuronosyl-N(2),6-disulfo-beta-D-glucosamine + H2O = N(2),6-disulfo-D-glucosamine + D-glucuronate
Rhea reactions: 3-D-glucuronosyl-N(2),6-disulfo-beta-D-glucosamine + H2O = N(2),6-disulfo-D-glucosamine + D-glucuronate (RHEA:15073)

This is EC 3.2.1.56, glucuronosyl-disulfoglucosamine glucuronidase.
Class: Hydrolases (EC 3.-.-.-) > Glycosylases (EC 3.2.-.-) > Glycosidases, i.e. enzymes hydrolyzing O- and S-glycosyl compounds (EC 3.2.1.-)
